Pathway figure: RAGE signaling pathways
Paper: Emerging Targets for Therapeutic Development in Diabetes and Its Complications: The RAGE Signaling Pathway. EMS Litwinoff, et al. Clin Pharmacol Ther. ;98(2):135-144. PMC4621004, F1
Candidate Homo sapiens genes, from OCR of the figure and alias matching: LPA, HMGB1, SRC, RHOA, RAC1, CDC42, SRF, EGR1

Caption: Overview of RAGE signaling pathways. RAGE ligands induce a variety of signaling cascades, which lead to upregulation of inflammation and cellular mechanics. The PI3K/Akt and the Src/RhoA pathways may signal through mDia1 to increase NFκB and Egr-1 induced transcription. Downstream signaling of RAGE also includes the JAK/STAT and MAPK/Erk pathways, which also lead to upregulation of NFκB and Egr-1 and other transcriptional mechanisms. NFκB transcribed genes upregulate inflammation, and Egr-1 transcribed genes are involved in cell structure, motility, and adhesion and in tissue injury.
